Compound: Chondroitin
KEGG compound C00401
Also called: Chondroitin-D-glucuronate

[Properties]
* Formula: (C14H21NO11)n

[Reactions]
* 3'-Phosphoadenylyl sulfate + Chondroitin <=> Adenosine 3',5'-bisphosphate + Chondroitin 4-sulfate (R02180, EC 2.8.2.5)
* 3'-Phosphoadenylyl sulfate + Chondroitin <=> Adenosine 3',5'-bisphosphate + Chondroitin 6-sulfate (R02181, EC 2.8.2.17)
* Chondroitin <=> Dermatan (R04104, EC 5.1.3.19)

[Pathways]
* Glycosaminoglycan biosynthesis - chondroitin sulfate / dermatan sulfate (map00532)
* Metabolic pathways (map01100)

[Networks]
* Glycosaminoglycan biosynthesis (nt06029)

[Comment]
* Same as: G11334

[Cross-references]
* PubChem: 3691
